Caption: Relevant aspects of phosphoinositide metabolism. Phosphatidylinositol 4,5-bisphosphate (PtdIns(4,5)P2) is an important phospholipid in cell signalling producing three separate ‘second messenger' molecules. It is hydrolysed by a variety of phospholipase C (PLC) isoforms to produce diacylglycerol and inositol 1,4,5-trisphosphate. The former is the physiological activator of the diacylglycerol-regulated protein kinase C isoforms (see ), whereas the latter is important in the regulation of intracellular Ca2+ movements. In cardiac myocytes, the phospholipase Cβ isoforms are best studied in this regard. In a second signalling pathway, PtdIns(4,5)P2 is phosphorylated by phosphoinositide 3′ kinase (PI3K) to form phosphatidylinositol 3,4,5-trisphosphate (PtdIns(3,4,5)P3). This regulates the activity of the 3-phosphoinositide-dependent kinase/protein kinase B (Akt) signalling pathway (see ). Phosphoinositides are dephosphorylated (hydrolysed) by a number of lipid phosphatases. One such phosphatase which hydrolyses the 5-phosphate of phosphatidylinositol 4,5-bisphosphate and PtdIns(3,4,5)P3 is inositol polyphosphate-5-phosphatase f, which produces phosphatidylinositol 4-phosphate and phosphatidylinositol 3,4-bisphosphate, respectively.
Paper: Glycogen synthase kinase 3 (GSK3) in the heart: a point of integration in hypertrophic signalling and a therapeutic target? A critical analysis. P H Sugden, et al. Br J Pharmacol. 2008 Mar;153(Suppl 1):S137-S153. PMC2268064, F5
Pathway figure: Relevant aspects of phosphoinositide metabolism
